Organism: Bos taurus
Type: enzyme
General function: Energy production and conversion

Associated metabolites:
NADH

Protein: NAD(+)-dependent isocitrate dehydrogenase subunit 3 (gene IDH3, UniProt Q9BGH9, BMDBP01096)